Favan-3-ol (cpd11250) in ModelSEED biochemistry

formula C15H12O5R2, charge 0, mass 226.0; SMILES *c1cc([C@H]2Oc3cc(O)cc(O)c3C[C@H]2O)cc(*)c1O

Synonyms: 2,3-cis-2R,3R-Flavan-3-ol; Flavan-3-ol

KEGG C15598

Consumed in:
- 2 NAD + Favan-3-ol <=> 2 NADH + 2 H+ + Anthocyanidin (rxn07248, EC 1.3.1.77)
- 2 NADP + Favan-3-ol <=> 2 NADPH + 2 H+ + Anthocyanidin (rxn07249, EC 1.3.1.77)